beta-galactoside alpha-2,3-sialyltransferase (sialyltransferase 4C)
KEGG ortholog K03494
Symbol: ST3GAL4
EC: 2.4.3.2, 2.4.3.4, 2.4.3.6

## Reactions catalysed
  CMP-N-acetylneuraminate + Lc4Cer <=> CMP + 3'-isoLM1 (R06153)

## Pathways
  Glycosphingolipid biosynthesis - lacto and neolacto series (map00601)
  Metabolic pathways (map01100)

## Functional classification
  KEGG Orthology (KO) > Brite Hierarchies > Protein families: metabolism > Glycosyltransferases
  Enzymes > 2. Transferases > 2.4  Glycosyltransferases > 2.4.3  Sialyltransferases > 2.4.3.2  beta-D-galactosyl-(1->3)-N-acetyl-beta-D-galactosaminide alpha-2,3-sialyltransferase
  Enzymes > 2. Transferases > 2.4  Glycosyltransferases > 2.4.3  Sialyltransferases > 2.4.3.4  beta-galactoside alpha-2,3-sialyltransferase
  Enzymes > 2. Transferases > 2.4  Glycosyltransferases > 2.4.3  Sialyltransferases > 2.4.3.6  N-acetyllactosaminide alpha-2,3-sialyltransferase
  Glycosyltransferases > Terminal extension > Sialyltransferase
  Glycosyltransferase reactions [br08203.html] > Sialyltransferase reactions

## Genes in model organisms
  Homo sapiens (human): ST3GAL4
  Mus musculus (house mouse): St3gal4
  Rattus norvegicus (rat): St3gal4
  Danio rerio (zebrafish): st3gal4

## Cross-references
  GO: 0003836
  CAZy: GT29

## References
  Kitagawa H and Paulson JC. Cloning of a novel alpha 2,3-sialyltransferase that sialylates glycoprotein and glycolipid carbohydrate groups. J Biol Chem 269:1394-401 (1994) PMID:8288606
